Type: small molecule
Organism: Homo sapiens

Targets:
[this small molecule] up-regulates the activity of SIRT1 by binding. PMID 10693811
[this small molecule] up-regulates the quantity of NADH (small molecule) as its precursor. PMID 28139779

Regulator: NAD(1-)
Identifier: CHEBI:57540